Pathway figure: BMolecular Pathways: Novel Approaches for Improved Therapeutic Targeting of Hedgehog Signaling in Cancer Stem Cells
Paper: βMolecular Pathways: Novel Approaches for Improved Therapeutic Targeting of Hedgehog Signaling in Cancer Stem Cells. Verline Justilien, et al. Clin Cancer Res. ;21(3):505-513. PMC4316382, F2a
Possible Homo sapiens genes, matched automatically to the figure's text: SMO, SMOX, PRRT2, PRKCA, PRKCB, PRKCD, PRKCE, PRKCG, PRKCH, PRKCI, PRKCQ, PRKCZ, PRKD3, ECT2, PARD6A, PWAR6, MAP2K7, MAP2K1, MAP2K2, HHAT, SOX2, EPHB2, MAPK1, MAPK3, MMP10

Caption: Combined inhibition of PKCι and Hh signaling inhibits the CSC phenotype. A) PKCι regulates multiple signaling pathways that maintain both CSC and bulk tumor cells and drives tumor initiation, growth, survival, invasion, metastasis and chemoresistance. In lung squamous cell carcinoma (LSCC) cells harboring 3q26 amplification, PKCι phosphorylates SOX2 and regulates SOX2-mediated transcriptional activation of HHAT leading to autocrine Hh pathway activation. This PKCι/SOX2/Hh signaling axis is required to maintain a CSC phenotype. PKCι also forms an oncogenic complex with the polarity protein PAR6 and the guanine nucleotide exchange factor Epithelial Cell Transforming Sequence 2 (ECT2) that functions to drive a RAC1/PAK/MEK/ERK signaling cascade that transcriptional upregulates Matrix Metalloproteinase 10 (MMP10) to promote tumorigenicity of both bulk tumor and cancer stem cells. B) The PKCι inhibitor, Auranofin and the SMO inhibitor, LDE225 synergistically block the growth of LSCC CSCs. C) PKCι and Hh inhibition transcriptionally downregulate their respective transcriptional targets HHAT, GLI1 and MMP10 and combined inhibition of PKCι and Hh further downregulates expression of these gene targets. DMSO, dimethyl sulfoxide.
